MNXR191466: galactan 5-O-arabinofuranosyltransferase

Reaction: (Araf)3(Galf)30-Rha-GlcNAc-P-P-C50 + 3 trans,octa-cis-decaprenyl phosphate + a reduced two electron carrier = 3 trans,octa-cis-decaprenylphospho-beta-D-arabinofuranose + [beta-D-Galf-(1->5)-beta-D-Galf-(1->6)]14-beta-D-Galf-(1->5)-beta-D-Galf-(1->4)-Rha-GlcNAc-P-P-C50 + Acceptor
Not balanced or not checked.
Compounds:
- (Araf)3(Galf)30-Rha-GlcNAc-P-P-C50 (MNXM1366193; seedM:cpd23217), C259H427NO178P2, charge -2, SMILES C/C=C(/C)CC/C=C(/C)CC/C=C(/C)CC/C=C(/C)CC/C=C(/C)CC/C=C(/C)CC/C=C(/C)CC/C=C(/C)CC/C=C(\C)CC/C=C(\C)COP(=O)([O-])OP(=O)([O-])O[C@@H]1O[C@H](CO)[C@@H](O[C@@H]2O[C@@H](C)[C@H](O[C@@H]3OC([C@@H](CO)O[C@@H]4OC([C@H](O)CO[C@@H]5OC([C@@H](CO)O[C@@H]6OC([C@@H](CO[C@@H]7OC([C@@H](CO)O[C@@H]8OC([C@@H](CO[C@@H]9OC([C@@H](CO)O[C@@H]%10OC([C@@H](CO[C@@H]%11OC([C@@H](CO)O[C@@H]%12OC([C@H](O)CO[C@@H]%13OC([C@@H](CO)OC%14OC([C@H](O)CO[C@@H]%15OC([C@@H](CO)O[C@@H]%16OC([C@H](O)CO[C@@H]%17OC([C@@H](CO)O[C@@H]%18OC([C@H](O)CO[C@@H]%19OC([C@@H](CO)O[C@@H]%20OC([C@H](O)CO[C@@H]%21OC([C@@H](CO)O[C@@H]%22OC([C@H](O)CO[C@@H]%23OC([C@@H](CO)O[C@@H]%24OC([C@H](O)CO[C@@H]%25OC([C@@H](CO)O[C@@H]%26OC([C@H](O)CO[C@@H]%27OC([C@@H](CO)O[C@@H]%28OC([C@H](O)CO[C@@H]%29OC([C@@H](CO)O[C@@H]%30OC([C@H](O)CO[C@@H]%31OC([C@@H](CO)O[C@@H]%32OC([C@H](O)CO)[C@H](O)[C@H]%32O)[C@H](O)[C@H]%31O)[C@H](O)[C@H]%30O)[C@H](O)[C@H]%29O)[C@H](O)[C@H]%28O)[C@H](O)[C@H]%27O)[C@H](O)[C@H]%26O)[C@H](O)[C@H]%25O)[C@H](O)[C@H]%24O)[C@H](O)[C@H]%23O)[C@H](O)[C@H]%22O)[C@H](O)[C@H]%21O)[C@H](O)[C@H]%20O)[C@H](O)[C@H]%19O)[C@H](O)[C@H]%18O)[C@H](O)[C@H]%17O)[C@H](O)[C@H]%16O)[C@H](O)[C@H]%15O)[C@H](O)C%14=O)[C@H](O)[C@H]%13O)[C@H](O)[C@H]%12O)[C@H](O)[C@H]%11O)OC%11O[C@H](CO)[C@@H](O)[C@@H]%11O)[C@H](O)[C@H]%10O)[C@H](O)[C@H]9O)OC9O[C@H](CO)[C@@H](O)[C@@H]9O)[C@H](O)[C@H]8O)[C@H](O)[C@H]7O)OC7O[C@H](CO)[C@@H](O)[C@@H]7O)[C@H](O)[C@H]6O)[C@H](O)[C@H]5O)[C@H](O)[C@H]4O)[C@H](O)[C@H]3O)[C@@H](O)[C@H]2O)[C@H](O)[C@H]1NC(C)=O
- trans,octa-cis-decaprenyl phosphate (MNXM1371455; chebi:65079), C50H81O4P, charge -2, SMILES CC(C)=CCC/C(C)=C/CC/C(C)=C\CC/C(C)=C\CC/C(C)=C\CC/C(C)=C\CC/C(C)=C\CC/C(C)=C\CC/C(C)=C\CC/C(C)=C\COP(=O)([O-])[O-]
- a reduced two electron carrier (MNXM36; metacycM:Donor-H2), H4*, charge 0, SMILES [H][*]([H])([H])[H]
- trans,octa-cis-decaprenylphospho-beta-D-arabinofuranose (MNXM1372587; chebi:65066), C55H90O8P, charge -1, SMILES CC(C)=CCC/C(C)=C/CC/C(C)=C\CC/C(C)=C\CC/C(C)=C\CC/C(C)=C\CC/C(C)=C\CC/C(C)=C\CC/C(C)=C\CC/C(C)=C\COP(=O)([O-])O[C@@H]1O[C@H](CO)[C@@H](O)[C@@H]1O
- [beta-D-Galf-(1->5)-beta-D-Galf-(1->6)]14-beta-D-Galf-(1->5)-beta-D-Galf-(1->4)-Rha-GlcNAc-P-P-C50 (MNXM728200; metacycM:CPD-12050), C244H405NO166P2, charge -2, SMILES C/C=C(/C)CC/C=C(/C)CC/C=C(/C)CC/C=C(/C)CC/C=C(/C)CC/C=C(/C)CC/C=C(/C)CC/C=C(/C)CC/C=C(\C)CC/C=C(\C)COP(=O)([O-])OP(=O)(O)O[C@@H]1O[C@H](CO)[C@@H](O[C@@H]2O[C@@H](C)[C@H](O[C@@H]3OC([C@@H](CO)O[C@@H]4OC([C@H](O)CO[C@@H]5OC([C@@H](CO)O[C@@H]6OC([C@H](O)CO[C@@H]7OC([C@@H](CO)O[C@@H]8OC([C@H](O)CO[C@@H]9OC([C@@H](CO)O[C@@H]%10OC([C@H](O)CO[C@@H]%11OC([C@@H](CO)O[C@@H]%12OC([C@H](O)CO[C@@H]%13OC([C@@H](CO)O[C@@H]%14OC([C@H](O)CO[C@@H]%15OC([C@@H](CO)O[C@@H]%16OC([C@H](O)CO[C@@H]%17OC([C@@H](CO)O[C@@H]%18OC([C@H](O)CO[C@@H]%19OC([C@@H](CO)O[C@@H]%20OC([C@H](O)CO[C@@H]%21OC([C@@H](CO)O[C@@H]%22OC([C@H](O)CO[C@@H]%23OC([C@@H](CO)O[C@@H]%24OC([C@H](O)CO[C@@H]%25OC([C@@H](CO)O[C@@H]%26OC([C@H](O)CO[C@@H]%27OC([C@@H](CO)O[C@@H]%28OC([C@H](O)CO[C@@H]%29OC([C@@H](CO)O[C@@H]%30OC([C@H](O)CO[C@@H]%31OC([C@@H](CO)O[C@@H]%32OC([C@H](O)CO)[C@H](O)[C@H]%32O)[C@H](O)[C@H]%31O)[C@H](O)[C@H]%30O)[C@H](O)[C@H]%29O)[C@H](O)[C@H]%28O)[C@H](O)[C@H]%27O)[C@H](O)[C@H]%26O)[C@H](O)[C@H]%25O)[C@H](O)[C@H]%24O)[C@H](O)[C@H]%23O)[C@H](O)[C@H]%22O)[C@H](O)[C@H]%21O)[C@H](O)[C@H]%20O)[C@H](O)[C@H]%19O)[C@H](O)[C@H]%18O)[C@H](O)[C@H]%17O)[C@H](O)[C@H]%16O)[C@H](O)[C@H]%15O)[C@H](O)[C@H]%14O)[C@H](O)[C@H]%13O)[C@H](O)[C@H]%12O)[C@H](O)[C@H]%11O)[C@H](O)[C@H]%10O)[C@H](O)[C@H]9O)[C@H](O)[C@H]8O)[C@H](O)[C@H]7O)[C@H](O)[C@H]6O)[C@H](O)[C@H]5O)[C@H](O)[C@H]4O)[C@H](O)[C@H]3O)[C@@H](O)[C@H]2O)[C@H](O)[C@H]1N=C(C)[O-]
- Acceptor (MNXM8975; keggC:C00028)
EC numbers: 2.4.2.46 (galactan 5-O-arabinofuranosyltransferase)

The same reaction in each source database:
- ModelSEED rxn48553: 3 decaprenylphosphoryl-beta-D-arabinofuranose + Acceptor + (Galf)30-Rha-GlcNAc-P-P-C50 = 4 H+ + 3 Decaprenol phosphate + (Araf)3(Galf)30-Rha-GlcNAc-P-P-C50 + Donor-H2
